Disruption, Lysosome
Key event 898, AOP-Wiki

Level of organisation: Cellular
Component: process organelle disassembly (GO:1903008), object lysosome (GO:0005764), action occurrence
Upstream events: Endocytotic lysosomal uptake; Disturbance, Lysosomal function
Downstream events: Increase, Mitochondrial dysfunction; Increase, Cytotoxicity (renal tubular cell)
Taxa (evidence): human (high), mouse (high)
Life stages: All life stages
Sex: Unspecific

Part of:
- Endocytic lysosomal uptake leading to liver fibrosis (AOP 144, as key event)
- Receptor mediated endocytosis and lysosomal overload leading to kidney toxicity (AOP 257, as key event)
- Endocytotic lysosomal uptake leads to intestinal barrier disruption (AOP 530, as key event)

How it works:
Lysosomes were first described in 1955 (de Duve et al., 1955). They are acidic, single-membrane bound organelles that are present in all eukaryotic cells and are filled with more than 50 acid hydrolases to serve their purpose of degrading macromolecules (Johansson et al., 2010).
Lysosomes are the terminal organelle of the endocytic pathway, but are also involved in membrane repair and other cellular processes, such as immune responses (Repnik and Turk, 2010). There are numerous substances that can provoke increased permeability of lysosomal membrane or total lysosomal rupture, and as a consequence release of lysosomal enzymes. Among lysosomal enzymes, one of the major roles has cathepins. There are 11 cysteine cathepins in humans, B, C, F, H, K, L, O, S, V, W and X. Activation of proenzymes usually occurs within the lysosomes (Ishidoh and Kominami, 2002), therefore, the enzymes escaping from the lysosomes are in their active form. The amount of lysosomal enzymes that are released into the cytosol regulates the cell death pathway which is initiated by lysosomal damage: controlled increased permeability of lysosomal membrane, caused by limited level of stress, plays a vital role in the induction of apoptosis, whereas massive lysosomal rupture, caused by high stress levels, leads to necrosis (Bursch, 2001; Guicciardi et al., 2004). Lysosomes are known to be involved in external as well as internal apoptotic pathways. The external pathway triggers lysosomal destabilization by hydroxyl radicals, p53, and caspase 8, through activation of Bax or by ceramide which is converted into sphingosine (Terman et al., 2004). The internal apoptotic pathway on the contrary is activated through mitochondrial damage, for example via activation of Bax or Bid, phospholipases, or lysosomal enzymes (Terman et al., 2004). It has been shown that lack of cathepsin B prevents increased lysosomal membrane permeability in hepatocytes treated with TNF or sphingosine (Werneburg et al., 2002). This indicates that cathepsins can also have a role in initiation of increased lysosomal membrane permeabilization.
The lysosome contains redox-active labile irons which are suggested to be involved in local ROS production via a Fenton-type reaction (Kubota et al., 2010). It has been shown that lysosomal membrane disruption induced by lysosomotropic detergents causes early induction of lysosomal cathepsin B and D and induction of ferritin, together with an increase of cellular ROS and concomitant reduction of the antioxidants MnSOD (manganese superoxide dismutase) and GSH (glutathione), possibly due to the release of free iron into the cytosol (Ghosh et al., 2011; Hamacher-Brady et al., 2011).
The list of agents able to destabilize lysosomal membrane includes L-Leucyl-L-leucinemethyl ester (LLOMe) (Goldman and Kaplan, 1973; Uchimoto et al. 1999; Droga-Mazovec et al., 2008), N-dodecylimidazole (NDI) (Wilson et al., 1987), sphingosine (Kagedal et al., 2001), detergent MSDH (Li et al., 2000), siramesine (Ostenfeld et al., 2005), the quinolone antibiotics ciprofloxacin and norfloxacin (Boya et al., 2003a), hydroxychloroquine (Boya et al., 2003b) and NPs (Wang et al., 2018).
Cirman et al. showed that the lysosomotropic agent LLOMe inducing the disruption of lysosomes results in translocation of lysosomal proteases to the cytosol and induce apoptosis through a caspase dependent mechanism (Cirman et al., 2004). However, it has been proven that partially increased permeabilization of lysosome leads to apoptosis, while complete breakdown of the lysosome with release of high concentrations of the enzymes into the cytosol results in necrosis (Bursch, 2001; Kurz et al., 2008).
The short-term exposure to low concentrations of H2O2 induce lysosomal rupture by activation of phospholipase A2, which cause a progressive destabilization of the membranes of intracellular organelles degrading the membrane phospholipids (Zhao et al., 2001). Sumoza-Toledo and Penner showed that ROS activate lysosomal Ca2+ channels and contribute to increased lysosomal permeability (Sumoza-Toledo and Penner, 2011).
Considering nanomaterials (NMs) as a trigger for lysosomal damage, recent studies underpinned the importance of lysosomal NM uptake for NM-induced toxicity. Once the material is taken up by a cell and transported to the lysosome by autophagy, the acidic milieu herein can either enhance solubility of a NM, or the material remains in its initial nano form. Both situations can induce toxicity, causing lysosomal swelling, followed by lysosomal disruption and the release of pro-apoptotic proteins (Wang et al., 2013; Cho et al., 2011; Cho et al., 2012). Wang et al. showed that the exposure of cells to NH2-PS NPs results in increased lysosomal membrane permeability and release of lysosomal proteasis (cathepsin B and cathepsin D) into cytosol (Wang et al., 2018).

How it is measured or detected:
Lysosomes are typically analysed microscopically, usually with fluorescence microscopy (Kagedal et al., 2001). Confocal microscopy enables high-resolution imaging of cellular structures, including lysosomes. By visualizing lysosomal morphology, localization, and dynamics, confocal microscopy can directly demonstrate alterations in lysosomes caused by disruption. It can also be used in conjunction with specific dyes or probes to track lysosome-related processes in real-time.
Changes in morphology can be observed by using acridine orange (AO), a weak base that accumulates in the acidic compartment of the cell mainly composed of lysosomes. Red fluorescence is exhibited when it is highly concentrated in acidic vesicles, while green fluorescence is exhibited when it's less concentrated in other parts of the cell (Li et al., 2000; Reiners et al., 2002; Kroemer and Jäättelä, 2005). This is followed by flow cytometry (Zhao et al., 2001), static cytofluometry or flow cytofluometry (Antunes et al., 2001).
Lysotracker green (200 nM) is regularly used to assess lysosomal acidification; Anguissola and colleagues reported that it was excited through a 475+/240 nm band pass filter and fluorescence emission was collected through a 515+/220 nm band pass filter. Analysis is performed using microscopical methods such as High Content Analysis (Anguissola et al., 2014). This method as well as use of LysoSensor probes has been reported repeatedly elsewhere, for example (Wang et al., 2013; Kroemer and Jäättelä, 2005).
More specific staining can be achieved by staining with antibodies against lysosomal membrane proteins (Kroemer and Jäättelä, 2005).
Lysosomal membrane permeabilization can be visualized by immunostaining of lysosomal enzymes such as cathepsin B (Boya et al. 2003a).
Proteomics analysis can offer a comprehensive view of the changes in protein expression, or post-translational modifications associated with lysosome disruption. By identifying alterations in protein profiles, proteomics can provide valuable insights into the molecular mechanisms involved in lysosomal dysfunction.

Taxonomic applicability:
Typically, human or murine cell lines are used to assess this event. Examples are
murine (Reiners et al., 2002)
murine, human (Li et al., 2000)
murine, human (Ghosh et al., 2011)
human (Loos et al., 2014)
human, murine (Anguissola et al., 2014)
human (Hamacher-Brady et al., 2011)

References:
Anguissola S, Garry D, Salvati A, O'Brien PJ, Dawson KA. High content analysis provides mechanistic insights on the pathways of toxicity induced by amine-modified polystyrene nanoparticles. PLoS One. (2014) 9(9):e108025.
Antunes F, Cadenas E, Brunk UT. Apoptosis induced by exposure to a low steady-state concentration of H2O2 is a consequence of lysosomal rupture. Biochemical Journal. (2001) 356(Pt 2):549-555.
Boya P, Andreau K, Poncet D, Zamzami N, Perfettini JL, Metivier D, Ojcius DM, Jäättelä M, Kroemer G. Lysosomal membrane permeabilization induces cell death in a mitochondrion-dependent fashion, J. Exp. Med. (2003) 197:1323–1334.
Boya P, Gonzalez-Polo RA, Poncet D, Andreau K, Vieira HL, Roumier T, Perfettini JL, Kroemer G. Mitochondrial membrane permeabilization is a critical step of lysosome-initiated apoptosis induced by hydroxychloroquine, Oncogene (2003) 22:3927–3936.
Bursch W. The autophagosomal-lysosomal compartment in programmed cell death. Cell Death Differ. (2001) 8(6):569-81.
Cho W-S, Duffin R, Howie SEM, Scotton CJ, Wallace WAH, Macnee W, Bradley M, Megson IL, Donaldson K. Progressive severe lung injury by zinc oxide nanoparticles; the role of Zn2+ dissolution inside lysosomes. Part Fibre Toxicol (2011) 8:27.
Cho W-S, Duffin R, Thielbeer F, Bradley M, Megson IL, MacNee W, Poland CA, Tran CL, Donaldson K. Zeta potential and solubility to toxic ions as mechanisms of lung inflammation caused by metal/metal oxide nanoparticles. Toxicol Sci (2012) 126:469–477.
Cirman T, Oresić K, Droga-Mazovec G, Turk V, Reed JC, Myers RM, Salvesen GS, Turk B. Selective disruption of lysosomes in HeLa cells triggers apoptosis mediated by cleavage of Bid by multiple papain-like lysosomal cathepsins. J Biol Chem. (2004) 279(5): 3578–3587.
de Duve C, Pressman BC, Gianetto R, Wattiaux R, Applemans F. Tissue fractionation studies. 6. Intracellular distribution patterns of enzymes in rat-liver tissue. Biochem J. (1955) 60(4):604-17.
Droga-Mazovec G, Bojič L, Petelin A, Ivanova S, Romih R, Repnik U, Salvesen GS, Stoka V, Turk V, Turk B. Cysteine cathepsins trigger caspase-dependent cell death through cleavage of bid and antiapoptotic Bcl-2 homologues, J. Biol. Chem. (2008) 283:19140–19150.
Ghosh M, Carlsson F, Laskar A, Yuan XM, Li W. Lysosomal membrane permeabilization causes oxidative stress and ferritin induction in macrophages. FEBS Lett. (2011) 585(4):623-9.
Goldman R, Kaplan A. Rupture of rat liver lysosomes mediated by L-amino acid esters, Biochim. Biophys. Acta 1973, 318: 205–216.
Guicciardi ME, Leist M, Gores GJ. Lysosomes in cell death. Oncogene. (2004) 23(16):2881-90.
Hamacher-Brady A, Stein HA, Turschner S, Toegel I, Mora R, Jennewein N, Efferth T, Eils R, Brady NR. Artesunate activates mitochondrial apoptosis in breast cancer cells via iron-catalyzed lysosomal reactive oxygen species production. J Biol Chem. (2011) 286(8):6587-601.
Ishidoh K, Kominami E. Processing and activation of lysosomal proteinases. Biol Chem. (2002) 383(12): 1827–1831.
Johansson AC, Appelqvist H, Nilsson C, Kågedal K, Roberg K, Ollinger K. Regulation of apoptosis-associated lysosomal membrane permeabilization. Apoptosis. (2010) 15(5):527-40.
Kagedal K, Zhao M, Svensson I, Brunk UT. Sphingosine-induced apoptosis is dependent on lysosomal proteases. The Biochemical journal. (2001) 359:335-43.
Kroemer G, Jäättelä M. Lysosomes and autophagy in cell death control. Nat Rev Cancer. (2005) 5(11):886-97.
Kubota C, Torii S, Hou N, Saito N, Yoshimoto Y, Imai H, Takeuchi T. Constitutive reactive oxygen species generation from autophagosome/lysosome in neuronal oxidative toxicity. J Biol Chem. (2010) 285(1):667-74.
Kurz T, Terman A, Gustafsson B, Brunk UT. Lysosomes in iron metabolism, ageing and apoptosis. Histochem. Cell Biol. (2008) 129: 389-406.
Li W, Yuan X, Nordgren G, Dalen H, Dubowchik GM, Firestone RA, Brunk UT. Induction of cell death by the lysosomotropic detergent MSDH, FEBS Lett. (2000) 470:35–39.
Loos C, Syrovets T, Musyanovych A, Mailänder V, Landfester K, Nienhaus GU, Simmet T. Functionalized polystyrene nanoparticles as a platform for studying bio-nano interactions. Beilstein J Nanotechnol. (2014) 5:2403-12.
Ostenfeld MS, Fehrenbacher N, Høyer-Hansen M, Thomsen C, Farkas T, Jäättelä M. Effective tumor cell death by sigma-2 receptor ligand siramesine involves lysosomal leakage and oxidative stress, Cancer Res. (2005) 65:8975–8983.
Reiners J, Caruso J, Mathieu P, Chelladurai B, Yin X-M, Kessel D. Release of cytochrome c and activation of pro-caspase-9 following lysosomal photodamage involves bid cleavage. Cell death and differentiation. (2002) 9(9):934-944.
Repnik U, Turk B. Lysosomal-mitochondrial cross-talk during cell death. Mitochondrion. (2010) 10(6):662-9.
Sumoza-Toledo A, Penner R. TRPM2: a multifunctional ion channel for calcium signalling. J. Physiol. (2011) 589:1515-1525.
Terman A, Kurz T, Navratil M, Arriaga EA, Brunk UT. Mitochondrial turnover and aging of long-lived postmitotic cells: the mitochondrial-lysosomal axis theory of aging. Antioxid Redox Signal. (2010) 12(4):503-35.
Uchimoto T, Nohara H, Kamehara R, Iwamura M, Watanabe N, Kobayashi Y. Mechanism of apoptosis induced by a lysosomotropic agent, L-Leucyl-L-Leucine methyl ester, Apoptosis (1999) 4:357–362.
Wang F, Bexiga MG, Anguissola S, Boya P, Simpson JC, Salvati A, Dawson KA: Time resolved study of cell death mechanisms induced by amine-modified polystyrene nanoparticles. Nanoscale (2013) 5:10868–76.
Wang F, Salvati A, Boya P. Lysosome-dependent cell death and deregulated autophagy induced by amine-modified polystyrene nanoparticles. Open Biol. (2018) 8(4): 170271.
Werneburg NW, Guicciardi ME, Bronk SF, Gores GJ. Tumor necrosis factor-alpha-associated lysosomal permeabilization is cathepsin B dependent. Am J Physiol Gastrointest Liver Physiol. (2002) 283:G947–G956.
Wilson PD, Firestone RA, Lenard J. The role of lysosomal enzymes in killing of mammalian cells by the lysosomotropic detergent N-dodecylimidazole, J. Cell. Biol. (1987) 104:1223–1229.
Zhao M, Brunk UT, Eaton JW. Delayed oxidant-induced cell death involves activation of phospholipase A2. FEBS Lett. (2001) 509:399–404.
Zhao M, Eaton JW, Brunk UT. Bcl-2 phosphorylation is required for inhibition of oxidative stress induced lysosomal leak and ensuing apoptosis. FEBS Lett. (2001) 509: 405–412.